KIF3B (kinesin family member 3B)
Signalling relations curated in SPIKE. Organism: Homo sapiens.

Interacts with: LMO4 (Y2H) [PMID 15231748]; KIFAP3 (IP) [PMID 16713569]